cyclopentanone monooxygenase
Rhea reaction RHEA:15737

Enzyme classification: EC 1.14.13.16, cyclopentanone monooxygenase
Equation: cyclopentanone + NADPH + O2 + H(+) = 5-valerolactone + NADP(+) + H2O
Participants:
- cyclopentanone: CHEBI:16486; formula C5H8O, charge 0; SMILES O=C1CCCC1
- NADPH [NADPH(4−)]: CHEBI:57783; formula C21H26N7O17P3, charge -4; SMILES NC(=O)C1=CN([C@@H]2O[C@H](COP(=O)([O-])OP(=O)([O-])OC[C@H]3O[C@@H](n4cnc5c(N)ncnc54)[C@H](OP(=O)([O-])[O-])[C@@H]3O)[C@@H](O)[C@H]2O)C=CC1
- O2 [dioxygen]: CHEBI:15379; formula O2, charge 0; SMILES O=O
- H(+) [hydron]: CHEBI:15378; formula H, charge 1; SMILES [H+]
- 5-valerolactone: CHEBI:16545; formula C5H8O2, charge 0; SMILES O=C1CCCCO1
- NADP(+) [NADP(3−)]: CHEBI:58349; formula C21H25N7O17P3, charge -3; SMILES NC(=O)c1ccc[n+]([C@@H]2O[C@H](COP(=O)([O-])OP(=O)([O-])OC[C@H]3O[C@@H](n4cnc5c(N)ncnc54)[C@H](OP(=O)([O-])[O-])[C@@H]3O)[C@@H](O)[C@H]2O)c1
- H2O [water]: CHEBI:15377; formula H2O, charge 0; SMILES O
Reaction SMILES (left to right): O=C1CCCC1.NC(=O)C1=CN([C@@H]2O[C@H](COP(=O)([O-])OP(=O)([O-])OC[C@H]3O[C@@H](N4C=NC5=C4N=CN=C5N)[C@H](OP(=O)([O-])[O-])[C@@H]3O)[C@@H](O)[C@H]2O)C=CC1.O=O.[H+]>>O=C1CCCCO1.NC(=O)C1=CC=C[N+]([C@@H]2O[C@H](COP(=O)([O-])OP(=O)([O-])OC[C@H]3O[C@@H](N4C=NC5=C4N=CN=C5N)[C@H](OP(=O)([O-])[O-])[C@@H]3O)[C@@H](O)[C@H]2O)=C1.[H]O[H]
Status: approved, chemically balanced.
Gene Ontology function: GO:0047799 cyclopentanone monooxygenase activity
Cross-references: MetaCyc CYCLOPENTANONE-MONOOXYGENASE-RXN; KEGG R02554

Enzymes curated in Swiss-Prot (1 proteins, 1 organisms):
- Comamonas sp. (strain NCIMB 9872): cpnB, Cyclopentanone 1,2-monooxygenase (Q8GAW0; experimental; PMID:12406764, PMID:24903773)

Literature: PMID:26771671, PMID:12406764, PMID:24903773
